MTA3 (metastasis associated 1 family member 3)
Homo sapiens, TRRUST v2

Content: regulatory links found by sentence-based text mining and checked by hand

Repressed targets (2):
- SNAI1 (snail family transcriptional repressor 1): PMID 23510993
- CGB5 (chorionic gonadotropin subunit beta 5): PMID 23510993
